EC 2.1.1.224: 23S rRNA (adenine(2503)-C(8))-methyltransferase

Class: Transferases (EC 2.-.-.-) > Transferring one-carbon groups (EC 2.1.-.-) > Methyltransferases (EC 2.1.1.-)
Reaction catalysed:
- adenosine(2503) in 23S rRNA + 2 reduced [2Fe-2S]-[ferredoxin] + 2 S-adenosyl-L-methionine = 8-methyladenosine(2503) in 23S rRNA + 5'-deoxyadenosine + L-methionine + 2 oxidized [2Fe-2S]-[ferredoxin] + S-adenosyl-L-homocysteine
Rhea reactions: adenosine(2503) in 23S rRNA + 2 reduced [2Fe-2S]-[ferredoxin] + 2 S-adenosyl-L-methionine = 8-methyladenosine(2503) in 23S rRNA + 5'-deoxyadenosine + L-methionine + 2 oxidized [2Fe-2S]-[ferredoxin] + S-adenosyl-L-homocysteine (RHEA:42632)
Comments:
- This enzyme is a member of the 'AdoMet radical' (radical SAM) family.
- S-adenosyl-L-methionine acts as both a radical generator and as the source of the appended methyl group.
- Cfr is an plasmid-acquired methyltransferase that protects cells from the action of antibiotics.
- The enzyme methylates adenosine at position 2503 of 23S rRNA by a radical mechanism, transferring a CH2 group from S-adenosyl-L-methionine while retaining the hydrogen at the C-8 position of the adenine.
- Cfr first transfers an CH2 group to a conserved cysteine (Cys(338) in Staphylococcus aureus), the generated radical from a second S-adenosyl-L-methionine then attacks the methyl group, exctracting a hydrogen.
- The formed radical forms a covalent intermediate with the adenine group of the tRNA.
- The enzyme will also methylate 2-methyladenine produced by the action of EC 2.1.1.192.
Cofactors recorded on its proteins: [4Fe-4S] cluster (11)

Swiss-Prot proteins (11 in 11 organisms):
- Bacillus velezensis (strain DSM 23117 / BGSC 10A6 / LMG 26770 / FZB42) (Bacillus amyloliquefaciens subsp. plantarum): cfr (A7Z1T2)
- Clostridium botulinum (strain ATCC 19397 / Type A): cfr (A7FX96)
- Clostridium botulinum (strain Hall / ATCC 3502 / NCTC 13319 / Type A): cfr (A5I5U3)
- Clostridium botulinum (strain Langeland / NCTC 10281 / Type F): cfr (A7GH77)
- Clostridium botulinum (strain Loch Maree / Type A3): cfr (B1KZ37)
- Clostridium botulinum (strain Okra / Type B1): cfr (B1IL14)
- Lachnoclostridium phytofermentans (strain ATCC 700394 / DSM 18823 / ISDg) (Clostridium phytofermentans): cfr (A9KK15)
- Mammaliicoccus sciuri (Staphylococcus sciuri): cfr (Q9FBG4)
- Shouchella clausii (strain KSM-K16) (Alkalihalobacillus clausii): cfr (Q5WJ42)
- Staphylococcus aureus: cfr (A5HBL2)
- Staphylococcus warneri: cfr (A2AXI2)
